RHEA:22764: phosphoinositide 5-phosphatase

Enzyme classification: EC 3.1.3.36, phosphoinositide 5-phosphatase
Equation: a 1,2-diacyl-sn-glycero-3-phospho-(1D-myo-inositol-4,5-bisphosphate) + H2O = a 1,2-diacyl-sn-glycero-3-phospho-(1D-myo-inositol 4-phosphate) + phosphate
Left side:
- a 1,2-diacyl-sn-glycero-3-phospho-(1D-myo-inositol-4,5-bisphosphate) [1-phosphatidyl-1D-myo-inositol 4,5-bisphosphate(5−)]: CHEBI:58456; formula C11H14O19P3R2, charge -5; SMILES *C(=O)OC[C@H](COP(=O)([O-])O[C@@H]1[C@H](O)[C@H](O)[C@@H](OP(=O)([O-])[O-])[C@H](OP(=O)([O-])[O-])[C@H]1O)OC(*)=O
- H2O [water]: CHEBI:15377; formula H2O, charge 0; SMILES O
Right side:
- a 1,2-diacyl-sn-glycero-3-phospho-(1D-myo-inositol 4-phosphate) [1-phosphatidyl-1D-myo-inositol 4-phosphate(3−)]: CHEBI:58178; formula C11H15O16P2R2, charge -3; SMILES *C(=O)OC[C@H](COP(=O)([O-])O[C@H]1[C@H](O)[C@@H](O)[C@H](OP(=O)([O-])[O-])[C@@H](O)[C@H]1O)OC(*)=O
- phosphate [hydrogenphosphate]: CHEBI:43474; formula HO4P, charge -2; SMILES O=P([O-])([O-])O
Reaction SMILES (left to right): *C(=O)OC[C@]([H])(COP(=O)([O-])O[C@@H]1[C@H](O)[C@H](O)[C@@H](OP(=O)([O-])[O-])[C@H](OP(=O)([O-])[O-])[C@H]1O)OC(*)=O.[H]O[H]>>*C(=O)OC[C@]([H])(COP(=O)([O-])O[C@H]1[C@H](O)[C@@H](O)[C@H](OP(=O)([O-])[O-])[C@@H](O)[C@H]1O)OC(*)=O.O=P([O-])([O-])O
Status: approved, chemically balanced.
Gene Ontology function: GO:0004439 phosphatidylinositol-4,5-bisphosphate 5-phosphatase activity
Cross-references: Reactome R-HSA-1675824.2; Reactome R-HSA-1676177.3; MetaCyc PHOSPHATIDYLINOSITOL-BISPHOSPHATASE-RXN; KEGG R04404
General form of 2 reaction(s):
- 1,2-dihexadecanoyl-sn-glycero-3-phospho-(1D-myo-inositol-4,5-bisphosphate) + H2O = 1,2-dihexadecanoyl-sn-glycero-3-phospho-(1D-myo-inositol-4-phosphate) + phosphate (RHEA:43576)
- 1,2-dioctanoyl-sn-glycero-3-phospho-(1D-myo-inositol-4,5-bisphosphate) + H2O = 1,2-dioctanoyl-sn-glycero-3-phospho-(1-D-myo-inositol-4-phosphate) + phosphate (RHEA:86551)

Enzymes curated in Swiss-Prot (44 proteins, 11 organisms):
- Arabidopsis thaliana (Mouse-ear cress): IP5P7, Type IV inositol polyphosphate 5-phosphatase 7 (Q0WQ41; experimental; PMID:19473324, PMID:21677096, PMID:23658066); IP5P11, Type IV inositol polyphosphate 5-phosphatase 11 (Q5EAF2; experimental; PMID:15181205, PMID:18392779); IP5P15, Type II inositol polyphosphate 5-phosphatase 15 (Q84W55; experimental; PMID:15539468); IP5P3, Type IV inositol polyphosphate 5-phosphatase 3 (Q8H0Z6; experimental; PMID:21677096); IP5P6, Type IV inositol polyphosphate 5-phosphatase 6 (Q9LR47; experimental; PMID:19473324); IP5P9, Type IV inositol polyphosphate 5-phosphatase 9 (Q9SIS4; experimental; PMID:23658066); IP5P14, Type II inositol polyphosphate 5-phosphatase 14 (Q9SKB7; experimental; PMID:15574849)
- Bos taurus (Bovine): SYNJ1, Polyphosphatidylinositol phosphatase SYNJ1 (O18964; experimental; PMID:9199318)
- Homo sapiens (Human): SYNJ2, Polyphosphatidylinositol phosphatase SYNJ2 (O15056; physiological direction left-to-right; experimental; PMID:11084340, PMID:12699622); SYNJ1, Polyphosphatidylinositol phosphatase SYNJ1 (O43426; physiological direction left-to-right; experimental; PMID:18093523, PMID:23804563, PMID:27435091, PMID:33349335); INPP5B, Type II inositol 1,4,5-trisphosphate 5-phosphatase (P32019; experimental; PMID:7721860); OCRL, Inositol polyphosphate 5-phosphatase OCRL (Q01968; physiological direction left-to-right; experimental; PMID:10764818, PMID:15474001, PMID:7761412, PMID:9430698); INPP5J, Phosphatidylinositol 4,5-bisphosphate 5-phosphatase A (Q15735; physiological direction left-to-right; by similarity); FIG4, Polyphosphoinositide phosphatase (Q92562; physiological direction left-to-right; experimental; PMID:17556371); INPP5D, Phosphatidylinositol 3,4,5-trisphosphate 5-phosphatase 1 (Q92835; physiological direction left-to-right; experimental; PMID:10764818); INPP5K, Inositol polyphosphate 5-phosphatase K (Q9BT40; physiological direction left-to-right; experimental; PMID:10753883); INPP5E, Phosphatidylinositol polyphosphate 5-phosphatase type IV (Q9NRR6; physiological direction left-to-right; experimental; PMID:10764818, PMID:19668216)
- Mus musculus (Mouse): Ptprq, Phosphatidylinositol phosphatase PTPRQ (P0C5E4; physiological direction left-to-right; by similarity); Inpp5j, Phosphatidylinositol 4,5-bisphosphate 5-phosphatase A (P59644; physiological direction left-to-right; by similarity); Ocrl, Inositol polyphosphate 5-phosphatase OCRL (Q6NVF0; physiological direction left-to-right; by similarity); Inpp5k, Inositol polyphosphate 5-phosphatase K (Q8C5L6; by similarity); Synj1, Polyphosphatidylinositol phosphatase SYNJ1 (Q8CHC4; physiological direction left-to-right; experimental; PMID:10535736); Inpp5b, Type II inositol 1,4,5-trisphosphate 5-phosphatase (Q8K337; experimental; PMID:9525932); Fig4, Polyphosphoinositide phosphatase (Q91WF7; physiological direction left-to-right; by similarity); Synj2, Polyphosphatidylinositol phosphatase SYNJ2 (Q9D2G5; physiological direction left-to-right; experimental; PMID:9442075); Inpp5d, Phosphatidylinositol 3,4,5-trisphosphate 5-phosphatase 1 (Q9ES52; experimental; PMID:9367159); Inpp5e, Phosphatidylinositol polyphosphate 5-phosphatase type IV (Q9JII1; physiological direction left-to-right; by similarity)
- Rattus norvegicus (Rat): Ocrl, Inositol polyphosphate 5-phosphatase OCRL (D3ZGS3; physiological direction left-to-right; by similarity); Synj2, Polyphosphatidylinositol phosphatase SYNJ2 (O55207; physiological direction left-to-right; experimental; PMID:38442648, PMID:9388224); Ptprq, Phosphatidylinositol phosphatase PTPRQ (O88488; physiological direction left-to-right; experimental; PMID:12802008); Inpp5d, Phosphatidylinositol 3,4,5-trisphosphate 5-phosphatase 1 (P97573; by similarity); Synj1, Polyphosphatidylinositol phosphatase SYNJ1 (Q62910; physiological direction left-to-right; experimental; PMID:8552192, PMID:9710239); Inpp5j, Phosphatidylinositol 4,5-bisphosphate 5-phosphatase A (Q9JMC1; physiological direction left-to-right; experimental; PMID:10593988); Inpp5e, Phosphatidylinositol polyphosphate 5-phosphatase type IV (Q9WVR1; physiological direction left-to-right; experimental; PMID:10405344)
- Saccharomyces cerevisiae (strain ATCC 204508 / S288c) (Baker's yeast): INP51, Phosphatidylinositol 4,5-bisphosphate 5-phosphatase INP51 (P40559); INP52, Polyphosphatidylinositol phosphatase INP52 (P50942; experimental; PMID:10224048); INP54, Phosphatidylinositol 4,5-bisphosphate 5-phosphatase INP54 (Q08227; physiological direction left-to-right; experimental; PMID:10660045); INP53, Polyphosphatidylinositol phosphatase INP53 (Q12271; physiological direction left-to-right; experimental; PMID:10224048)
- Schizosaccharomyces pombe (strain 972 / ATCC 24843) (Fission yeast): syj1, Inositol-1,4,5-trisphosphate 5-phosphatase 1 (O43001; experimental; PMID:11348594); syj2, Inositol-1,4,5-trisphosphate 5-phosphatase 2 (Q9USQ6)
- Caenorhabditis elegans: unc-26, Synaptojanin (G5ECL2; by similarity)
- Drosophila melanogaster (Fruit fly): INPP5E, Inositol polyphosphate 5-phosphatase E (Q9VTW2; curator inference; PMID:26723017)
- Pan troglodytes (Chimpanzee): INPP5E, Phosphatidylinositol polyphosphate 5-phosphatase type IV (A0FI79; physiological direction left-to-right; by similarity)
- Xenopus laevis (African clawed frog): inpp5d, Phosphatidylinositol 3,4,5-trisphosphate 5-phosphatase 1 (Q6P4S2; by similarity)

Literature: PMID:23804563, PMID:38442648, PMID:9367159, PMID:10593988, PMID:10764818
